Peptide methionine sulfoxide reductase MsrA (gene MSRA, UniProt Q1JD56, HMDBP13680); also called Protein-methionine-S-oxide reductase, Peptide-methionine (S)-S-oxide reductase, Peptide Met(O) reductase

Organism: Streptococcus pyogenes MGAS2096
EC: 1.8.4.11
Specific function: Has an important function as a repair enzyme for proteins that have been inactivated by oxidation. Catalyzes the reversible oxidation-reduction of methionine sulfoxide in proteins to methionine.
Domains: PMSR (PF01625)

Gene Ontology:
Biological process: cellular protein modification process
Molecular function: L-methionine:thioredoxin-disulfide S-oxidoreductase activity; peptide-methionine (S)-S-oxide reductase activity

References:
PMID 16636287